Signaling by Angiotensinogen
Organism: Homo sapiens
Source: CellPhoneDB v5

Ligand -> receptor pairs (+ joins subunits):
1. AGT -> AGTR1 (ligand-receptor)
2. AGT -> AGTR2 (ligand-receptor)

Ligand-side genes: AGT (Angiotensinogen)
Receptor genes: AGTR1 (Type-1 angiotensin II receptor); AGTR2 (Type-2 angiotensin II receptor)